Curated chemical-gene interactions, Comparative Toxicogenomics Database
Organism: Homo sapiens

The compound results in decreased activity of protein:
- CYP19A1 (PMID 24496634)
- KCNH2 (PMID 28551711)
- NR1I2 (PMID 17438109)

The compound results in increased expression of mRNA:
- CYP3A4 (PMID 17998298)

The compound results in decreased expression of mRNA:
- NR1I2 (PMID 17998298)

Interactions in context:
- the compound inhibits the reaction [Rifampin promotes the reaction [NR1I2 results in increased expression of CYP3A4 mRNA]] (PMID 17998298)
- the compound promotes the reaction [NR1I2 results in increased expression of CYP3A4 mRNA] (PMID 17998298)
- the compound inhibits the reaction [GSTP1 protein results in increased metabolism of 1-chloro-2,4-dinitrobenzene-glutathione conjugate] (PMID 23769903)
- the compound promotes the reaction [NR1I2 protein binds to NCOA1 protein] (PMID 17998298)
- the compound promotes the reaction [Rifampin promotes the reaction [NR1I2 protein binds to NCOA1 protein]] (PMID 17998298)
- Rifampin inhibits the reaction [the compound promotes the reaction [NR1I2 protein binds to NCOA1 protein]] (PMID 17998298)
- the compound binds to and results in increased activity of NR1I2 protein (PMID 17998298)
- the compound inhibits the reaction [Rifampin results in increased activity of NR1I2 protein] (PMID 17438109)
- Rifampin inhibits the reaction [the compound results in increased expression of NR1I2 mRNA] (PMID 17998298)
- the compound inhibits the reaction [SLC22A2 protein results in increased uptake of 4-(4-dimethylaminostyryl)-1-methylpyridinium] (PMID 21599003)

Compound: oxiconazole (MeSH C022155)
